Reaction: beta-D-glucosaminyl-(1->4)-D-glucosamine (MNXM13289) + 2 H(+) (MNXM1) + acetate (MNXM26) = N-acetyl-beta-D-glucosaminyl-(1->4)-D-glucosamine (MNXM5230) + H2O (WATER)
Mass and charge balanced.
Compounds:
- beta-D-glucosaminyl-(1->4)-D-glucosamine (MNXM13289; chebi:50675), C12H24N2O9, charge 0, SMILES N[C@H]1[C@H](O[C@H]2[C@H](O)[C@@H](N)C(O)O[C@@H]2CO)O[C@H](CO)[C@@H](O)[C@@H]1O
- H(+) (MNXM1; mnx:PROTON), H, charge 1, SMILES [H+]
- acetate (MNXM26; chebi:30089), C2H3O2, charge -1, SMILES CC(=O)[O-]
- N-acetyl-beta-D-glucosaminyl-(1->4)-D-glucosamine (MNXM5230; chebi:59910), C14H27N2O10, charge 1, SMILES CC(=O)N[C@H]1[C@H](O[C@H]2[C@H](O)[C@@H]([NH3+])C(O)O[C@@H]2CO)O[C@H](CO)[C@@H](O)[C@@H]1O
- H2O (WATER; mnx:WATER), H2O, charge 0, SMILES [H]O[H]

The same reaction in each source database:
- MetaCyc: N-acetyl-beta-D-glucosaminyl-(1->4)-D-glucosamine + H2O = chitobiose + acetate
- ModelSEED: H2O + 2-(acetylamino)-4-O-(2-amino-2-deoxy-beta-D-glucopyranosyl)-2-deoxy-beta-D-glucopyranose = Acetate + 2-amino-4-O-(2-amino-2-deoxy-beta-D-glucopyranosyl)-2-deoxy-beta-D-glucopyranose

Names: 4-O-(N-acetyl-beta-D-glucosaminyl)-D-glucosamine deacetylase; RXN-12628.c
EC numbers: 3.5.1; 3.5.1.-
Source identifiers: MetaCyc RXN-12628, ModelSEED rxn23059
MetaNetX MNXR117666
